P3H1 (Homo sapiens): relations recorded in Comparative Toxicogenomics Database
This database curates links between chemicals and genes. Its gene-to-gene pairs are inferred by rule, often only because both genes are linked to the same chemical, so the cited papers may not show a direct effect.

P3H1 has its expression controlled by FGF2 [PMID 37664457]; TGFB1 [PMID 30165855].
P3H1 is affected by 17beta-estradiol [PMID 30165855]; 2-amino-14,16-dimethyloctadecan-3-ol [PMID 32044396]; 2-methylcholine [PMID 21179406]; 4,4'-sulfonyldiphenol [PMID 34186270]; Aflatoxin B2 alpha [PMID 30157460]; Delta(9)-tetrahydrocannabinol [PMID 29691375]; N(alpha)-methyl-L-tryptophan [PMID 31054353]; aflatoxin B1 [PMID 30157460]; atrazine [PMID 22378314]; benzo[a]pyrene [PMID 30157460, 33278487]; bis(2-ethylhexyl) phthalate [PMID 31163220]; bisphenol A [PMID 34186270]; cyclosporin A [PMID 20106945, 25562108]; ivermectin [PMID 32959892]; perfluorooctanoic acid [PMID 26879310]; thapsigargin [PMID 22378314]; valproic acid [PMID 17292431, 21427059, 25979313, 28001369, 29154799].